Perception of itch via MRGPRX4-mediated signaling via G-alpha-q (phospholipase c-activating, IP3, DAG) following activation by chenodeoxycholate (Human).
Organism: Homo sapiens
Type: Gene Ontology causal activity model

Steps, upstream to downstream:
1. G protein-coupled bile acid receptor activity, enabled by MRGPRX4 [PMID 31500698]
   input: GNAQ [PMID 31500698]
   occurs in: plasma membrane (part of sensory neuron of dorsal root ganglion) [PMID 31500698]
   part of: phospholipase C-activating G protein-coupled receptor signaling pathway (part of sensory perception of itch) [PMID 31500698]
   small-molecule activator (+): chenodeoxycholate
   directly positively regulates (+) step 2 (GNAQ G protein activity) [PMID 37591889]
2. G protein activity, enabled by GNAQ [PMID 37991948]
   occurs in: plasma membrane [PMID 19001095]
   part of: phospholipase C-activating G protein-coupled receptor signaling pathway (part of sensory perception of itch) [PMID 37991948]
   directly positively regulates (+) step 3 (PLCB3 phosphatidylinositol-4,5-bisphosphate phospholipase C activity) [PMID 37991948]
3. phosphatidylinositol-4,5-bisphosphate phospholipase C activity, enabled by PLCB3 [PMID 9188725]
   occurs in: cytoplasm [PMID 29122926]
   output: 1D-myo-inositol 1,4,5-trisphosphate(6-) [PMID 9188725]; 1,2-diacyl-sn-glycerol [PMID 9188725]
   part of: phospholipase C-activating G protein-coupled receptor signaling pathway [PMID 20966218]

Gene products: GNAQ, MRGPRX4, PLCB3